Pathway: L-arginine biosynthesis
Organism: Rhodococcus jostii (strain RHA1)

Class: Amino-acid biosynthesis

Sub-pathway: L-arginine from L-ornithine and carbamoyl phosphate
Step 1 of 3: Ornithine carbamoyltransferase, gene argF (RHA1_ro00952), UniProt Q0SI56, EC 2.1.3.3
  carbamoyl phosphate + L-ornithine = L-citrulline + phosphate + H(+) [RHEA:19513]
  Location: Cytoplasm
  Evidence for the pathway: by sequence model
Step 2 of 3: Argininosuccinate synthase, gene argG (RHA1_ro00950), UniProt Q0SI58, EC 6.3.4.5
  L-citrulline + L-aspartate + ATP = 2-(N(omega)-L-arginino)succinate + AMP + diphosphate + H(+) [RHEA:10932]
  Location: Cytoplasm
  Evidence for the pathway: by sequence model
Step 3 of 3: Argininosuccinate lyase, gene argH (RHA1_ro00949), UniProt Q0SI59, EC 4.3.2.1
  2-(N(omega)-L-arginino)succinate = fumarate + L-arginine [RHEA:24020]
  Location: Cytoplasm
  Evidence for the pathway: by sequence model

Sub-pathway: N(2)-acetyl-L-ornithine from L-glutamate
Step 2 of 4: Acetylglutamate kinase, gene argB (RHA1_ro00954), UniProt Q0SI54, EC 2.7.2.8
  N-acetyl-L-glutamate + ATP = N-acetyl-L-glutamyl 5-phosphate + ADP [RHEA:14629]
  Location: Cytoplasm
  Function: Catalyzes the ATP-dependent phosphorylation of N-acetyl-L-glutamate.
  Evidence for the pathway: by sequence model
